6-Benzyladenine: biotransformation pathway (enviPath, EAWAG-SOIL)

The route of degradation of 6-benzyladenine in aerobic conditions has been investigated at 20°C in four soils covering a range of characteristics (pH 4.4-7.4, OC 1.1-4.7%). A mix of two different radiolabelling positions (benzyl-labelled and purine-labelled) was used. [14C]-6-benzyladenine underwent rapid degradation and extensive mineralization to 14CO2 (max 67.8-86.6% AR after 120 days). The amount of 6-benzyladenine decreased rapidly to 0.61-1.74% AR after 32 days. Several minor products were detected, all less than 5% of AR. The rest of radioactivity was found as bound residues: they reached a maximum of 31.8-39.9% AR after 12/16 days, and decreased to 12.0-24.5% AR after 120 days. Investigation of the bound material, by organic matter fractionation, revealed that the humin fraction of soil contained the highest amounts of residues. An additionnal study on degradation of 6-benzyladenine was provided, but it was judged not acceptable. Degradation of 6-benzyladenine at 10°C was studied in the sandy loam soil. 6-benzyladenine decreased to 1.75% AR after 32 days. The same route of degradation as the one described above was observed.